Organism: Parvibaculum lavamentivorans (strain DS-1 / DSM 13023 / NCIMB 13966)

Sub-pathway: L-valine from pyruvate
Step 2 of 4: Ketol-acid reductoisomerase (NADP(+)), gene ilvC (Plav_2466), UniProt A7HVZ2, EC 1.1.1.86
  (2R)-2,3-dihydroxy-3-methylbutanoate + NADP(+) = (2S)-2-acetolactate + NADPH + H(+) [RHEA:22068]
  (2R,3R)-2,3-dihydroxy-3-methylpentanoate + NADP(+) = (S)-2-ethyl-2-hydroxy-3-oxobutanoate + NADPH + H(+) [RHEA:13493]
  Cofactors: Mg(2+)
  Function: Involved in the biosynthesis of branched-chain amino acids (BCAA). Catalyzes an alkyl-migration followed by a ketol-acid reduction of (S)-2-acetolactate (S2AL) to yield (R)-2,3-dihydroxy-isovalerate. In the isomerase reaction, S2AL is rearranged via a Mg-dependent methyl migration to produce 3-hydroxy-3-methyl-2-ketobutyrate (HMKB). In the reductase reaction, this 2-ketoacid undergoes a metal-dependent reduction by NADPH to yield (R)-2,3-dihydroxy-isovalerate.
  Evidence for the pathway: by sequence model
Step 3 of 4: Dihydroxy-acid dehydratase, gene ilvD (Plav_3010), UniProt A7HXI4, EC 4.2.1.9
  (2R)-2,3-dihydroxy-3-methylbutanoate => 3-methyl-2-oxobutanoate + H2O [RHEA:24809]
  (2R,3R)-2,3-dihydroxy-3-methylpentanoate => (S)-3-methyl-2-oxopentanoate + H2O [RHEA:27694]
  Cofactors: [2Fe-2S] cluster, Mg(2+)
  Function: Functions in the biosynthesis of branched-chain amino acids. Catalyzes the dehydration of (2R,3R)-2,3-dihydroxy-3-methylpentanoate (2,3-dihydroxy-3-methylvalerate) into 2-oxo-3-methylpentanoate (2-oxo-3-methylvalerate) and of (2R)-2,3-dihydroxy-3-methylbutanoate (2,3-dihydroxyisovalerate) into 2-oxo-3-methylbutanoate (2-oxoisovalerate), the penultimate precursor to L-isoleucine and L-valine, respectively.
  Evidence for the pathway: by sequence model

Pathway: L-valine biosynthesis (amino-acid biosynthesis) in Parvibaculum lavamentivorans (strain DS-1 / DSM 13023 / NCIMB 13966).
